Curated chemical-gene interactions, Comparative Toxicogenomics Database
Organism: Cavia porcellus

Interactions in context:
- the compound affects the reaction [[Ovalbumin co-treated with Aluminum Hydroxide] affects the expression of CYP1A1 protein] (PMID 34774659)
- Resveratrol affects the reaction [the compound affects the reaction [[Ovalbumin co-treated with Aluminum Hydroxide] affects the expression of CYP1A1 protein]] (PMID 34774659)
- the compound affects the reaction [[Ovalbumin co-treated with Aluminum Hydroxide] affects the expression of IFNG protein] (PMID 34774659)
- Resveratrol affects the reaction [the compound affects the reaction [[Ovalbumin co-treated with Aluminum Hydroxide] affects the expression of IFNG protein]] (PMID 34774659)
- the compound affects the reaction [[Ovalbumin co-treated with Aluminum Hydroxide] affects the expression of IL17A protein] (PMID 34774659)
- Resveratrol affects the reaction [the compound affects the reaction [[Ovalbumin co-treated with Aluminum Hydroxide] affects the expression of IL17A protein]] (PMID 34774659)
- the compound affects the reaction [[Ovalbumin co-treated with Aluminum Hydroxide] affects the expression of IL6 protein] (PMID 34774659)
- Resveratrol affects the reaction [the compound affects the reaction [[Ovalbumin co-treated with Aluminum Hydroxide] affects the expression of IL6 protein]] (PMID 34774659)
- the compound affects the reaction [[Ovalbumin co-treated with Aluminum Hydroxide] affects the expression of TNF protein] (PMID 34774659)
- Resveratrol affects the reaction [the compound affects the reaction [[Ovalbumin co-treated with Aluminum Hydroxide] affects the expression of TNF protein]] (PMID 34774659)

Effects on cell and tissue processes:
- the compound affects the reaction [[Ovalbumin co-treated with Aluminum Hydroxide] affects leukocyte migration involved in inflammatory response], in Lung (PMID 34774659)
- Resveratrol affects the reaction [the compound affects the reaction [[Ovalbumin co-treated with Aluminum Hydroxide] affects leukocyte migration involved in inflammatory response]], in Lung (PMID 34774659)

Compound: Particulate Matter (MeSH D052638)
